# 3-[(3S)-3-Amino-3-carboxypropyl]-uridine in tRNA
KEGG compound C04510
Also called: tRNA 3-(3-amino-3-carboxypropyl)-uridine; acp3U in tRNA

Properties:
- Formula: C13H20N3O11P(C5H8O6PR)n(C5H8O6PR)n

Reactions:
- S-Adenosyl-L-methionine + tRNA uridine <=> 5'-Methylthioadenosine + 3-[(3S)-3-Amino-3-carboxypropyl]-uridine in tRNA (R03019, EC 2.5.1.25)

Comment:
- Generic compound in reaction hierarchy

Cross-references:
- PubChem: 7124
- ChEBI: 17449
